Slc25a3 (MGI:MGI:1353498)
Organism: Mus musculus
Type: Gene Ontology causal activity model

Annotated activities:
- Slc25a3 has protein-containing complex binding [sequence orthology: PMID 23209302]
Other statements:
- Slc25a3 (located in mitochondrial inner membrane) [high throughput direct assay: PMID 12865426]
- Slc25a3 (located in mitochondrion (part of brain)) [high throughput direct assay: PMID 14651853]
- Slc25a3 (located in mitochondrion (part of heart)) [high throughput direct assay: PMID 14651853]
- Slc25a3 (located in mitochondrion (part of liver)) [high throughput direct assay: PMID 14651853]
- Slc25a3 (located in mitochondrion (part of metanephros)) [high throughput direct assay: PMID 14651853]
- Slc25a3 (located in mitochondrion) [high throughput direct assay: PMID 18614015]